MERTK (Homo sapiens): relations recorded in PhosphoSitePlus

MERTK controls phosphorylation of AKT1 [PMID 8978681, 9228007, 9445477, 9690513, 9722592, 10377409 and 1344 more]; MLKL [PMID 31230815]; STAT3 [PMID 8626374, 9305919, 9724754, 10521505, 10542198, 10660304 and 401 more]; STAT5A [PMID 9573010, 9813040, 10803464, 10849428, 11046040, 11254359 and 123 more]; STAT5B [PMID 11046040, 11751923, 11875080, 12411494, 12456798, 12879454 and 58 more]; TNK2 [PMID 12522270, 15951569, 16946300, 17016520, 17360941, 17389395 and 23 more].